Bacitracin (JP18/USP/INN)
KEGG drug D00128
Also called: Baciim (TN)

Properties:
  Source: Bacillus licheniformis
  Component: Bacitracin A

Efficacy:
  Antibacterial, Cell membrane function inhibitor

Diseases:
  Staphylococcal infection

Targets:
  undecaprenyl-diphosphate phosphatase

Pathways of the targets:
  Peptidoglycan biosynthesis (ko00550)

Class:
  Antibacterial
  DG01579  Polypeptide antibiotic

Classification:
  Anatomical Therapeutic Chemical (ATC) classification > D DERMATOLOGICALS > D06 ANTIBIOTICS AND CHEMOTHERAPEUTICS FOR DERMATOLOGICAL USE > D06A ANTIBIOTICS FOR TOPICAL USE > D06AX Other antibiotics for topical use > D06AX05 Bacitracin
  Anatomical Therapeutic Chemical (ATC) classification > J ANTIINFECTIVES FOR SYSTEMIC USE > J01 ANTIBACTERIALS FOR SYSTEMIC USE > J01X OTHER ANTIBACTERIALS > J01XX Other antibacterials > J01XX10 Bacitracin
  Anatomical Therapeutic Chemical (ATC) classification > R RESPIRATORY SYSTEM > R02 THROAT PREPARATIONS > R02A THROAT PREPARATIONS > R02AB Antibiotics > R02AB04 Bacitracin
  Anatomical Therapeutic Chemical (ATC) classification > S SENSORY ORGANS > S01 OPHTHALMOLOGICALS > S01A ANTIINFECTIVES > S01AA Antibiotics > S01AA32 Bacitracin
  USP drug classification > Ophthalmic Agents > Ophthalmic Anti-Infectives > Antibacterials, Ophthalmic > Bacitracin
  Classification of Japanese OTC drugs > Agents for integumentary system > 56 Purulent skin remedies
  Risk category of Japanese OTC drugs > Second-class OTC drugs > Inorganic and organic chemicals > Bacitracin
  Drug groups > Antibacterial > DG01579  Polypeptide antibiotic > DG00400  Bacitracin
  Antimicrobials > Antibacterials > Cell membrane function inhibitor > Polypeptide
  Drugs listed in the Japanese Pharmacopoeia > Chemicals

Comment:
  Natural product
  Polypeptide
  Bacitracin A is the major component of Bacitracin.
  Same as: C01667
  ATC code: D06AX05 J01XX10 R02AB04 S01AA32
  Chemical structure group: DG00400
  Product (DG00400): D00128<US>
  Product (mixture): D04755<JP>

Cross-references:
  CAS: 1405-87-4
  PubChem: 7847196
  NIKKAJI: J5.143H
